Creatine kinase B-type (gene CKB, UniProt Q5EA61, BMDBP00256)

Organism: Bos taurus
Type: enzyme
EC: 2.7.3.2
General function: Involved in ATP binding
Specific function: Reversibly catalyzes the transfer of phosphate between ATP and various phosphogens (e.g. creatine phosphate). Creatine kinase isoenzymes play a central role in energy transduction in tissues with large, fluctuating energy demands, such as skeletal muscle, heart, brain and spermatozoa (By similarity).

Reactions:
Adenosine triphosphate + Creatine => ADP + Phosphocreatine

Associated metabolites:
Creatine; ADP; Phosphocreatine

Pathways:
Arginine and Proline Metabolism (SMP0087178)